KPNA6: pathway-derived functional interactions
Reactome functional interaction network. Organism: Homo sapiens.

KPNA6 is functionally linked, without direction, to [same complex, shared input] ORC6.
KPNA6 is functionally linked, without direction, to [same complex] KPNB1.